Anaplerotic Reactions in Escherichia coli IHE3034
Subsystem of iECOK1_1307, a genome-scale metabolic model of Escherichia coli IHE3034. It holds 8 reactions and 10 genes.

1. Isocitrate lyase (ICL), EC 4.1.3.1
   Isocitrate => Glyoxylate + Succinate  (cytosol)
   Genes: aceA
   Rhea 13248, 13245; KEGG R00479; MetaNetX MNXR100789

2. Malate synthase (MALS), EC 2.3.3.9
   Acetyl-CoA + Glyoxylate + H2O => Coenzyme A + H+ + L-Malate  (cytosol)
   Genes: aceB or glcB
   Rhea 18181, 18182; KEGG R00472; MetaNetX MNXR101347

3. Malic enzyme (NAD) (ME1), EC 1.1.1.38, 1.1.1.39
   L-Malate + Nicotinamide adenine dinucleotide => CO2 + Nicotinamide adenine dinucleotide - reduced + Pyruvate  (cytosol)
   Genes: sfcA
   Rhea 12655, 12654; KEGG R00214; MetaNetX MNXR101446

4. Malic enzyme (NADP) (ME2), EC 1.1.1.40
   L-Malate + Nicotinamide adenine dinucleotide phosphate => CO2 + Nicotinamide adenine dinucleotide phosphate - reduced + Pyruvate  (cytosol)
   Genes: maeB
   Rhea 18255, 18256; KEGG R00216; MetaNetX MNXR101443

5. Inorganic diphosphatase (PPA), EC 3.6.1.1
   H2O + Diphosphate => H+ + 2 Phosphate  (cytosol)
   Genes: surE or ppa or ppx
   Rhea 24577, 24576; KEGG R00004; MetaNetX MNXR100808

6. Inorganic triphosphatase (PPA2), EC 3.6.1.25
   H2O + Inorganic triphosphate => H+ + Phosphate + Diphosphate  (cytosol)
   Genes: ppx or surE
   Rhea 14158, 14160; KEGG R00138; MetaNetX MNXR103069

7. Phosphoenolpyruvate carboxylase (PPC), EC 4.1.1.31
   CO2 + H2O + Phosphoenolpyruvate => H+ + Oxaloacetate + Phosphate  (cytosol)
   Genes: ppc
   Rhea 23073, 23072; KEGG R00345; MetaNetX MNXR103096

8. Phosphoenolpyruvate carboxykinase (PPCK), EC 4.1.1.49
   ATP + Oxaloacetate => ADP + CO2 + Phosphoenolpyruvate  (cytosol)
   Genes: pckA
   Rhea 18620, 18618; KEGG R00341; MetaNetX MNXR103099